DNA polymerase III subunit alpha (dnaE, b0184, UniProt P10443)

Organism: Escherichia coli K-12 MG1655
EC: 2.7.7.7
Location: Cytoplasm
General function: Involved in 3'-5' exonuclease activity
Specific function: DNA polymerase III is a complex, multichain enzyme responsible for most of the replicative synthesis in bacteria. This DNA polymerase also exhibits 3' to 5' exonuclease activity. The alpha chain is the DNA polymerase

Reactions
dATP + DNA <=> Pyrophosphate + DNA
dGTP + DNA <=> Pyrophosphate + DNA
dCTP + DNA <=> Pyrophosphate + DNA
Deoxynucleoside triphosphate + DNA <=> Pyrophosphate
dGTP + DNA <=> Pyrophosphate

Metabolites
dATP; dCTP; dGTP; Pyrophosphate; Thymidine 5'-triphosphate

Gene Ontology
Component: cell part; cytoplasm; intracellular part
Function: 3'-5' exonuclease activity; binding; catalytic activity; DNA binding; DNA polymerase activity; DNA-directed DNA polymerase activity; exonuclease activity; hydrolase activity; hydrolase activity, acting on ester bonds; nuclease activity; nucleic acid binding; nucleotidyltransferase activity; transferase activity; transferase activity, transferring phosphorus-containing groups
Process: cellular macromolecule metabolic process; DNA metabolic process; DNA replication; macromolecule metabolic process; metabolic process

References
PMID 9278503, PMID 8375647, PMID 16738553, PMID 7678242, PMID 1575709, PMID 3316192, PMID 2066347